IL13RA2 (interleukin 13 receptor, alpha 2)
Signalling relations curated in SPIKE. Organism: Homo sapiens.

Member of: Cytokine receptors (family)